Candidate Homo sapiens genes, from OCR of the figure and alias matching: ELF4, MEFV, HADHA, LGALS1, PIAS1, TMEM132A, ARHGEF12

Caption: IFN-γ stimulates protection in nonlymphocytes against T. gondii infection. (A) GKS and GBP pathways in mouse embryo fibroblast cells (MEFs). IFN-γ stimulation up-regulates the expression of the glycine-lysine-serine motif containing immunity-related GTPase (GKS) proteins and guanylate-binding proteins (GBPs). GKS is activated via dimerization/oligomerization and translocated on the parasitophorous vacuole (PV) membrane (), which induces ubiquitination (U) of the PV (). Further, GKS recruits GBP on the PV membrane (, ), which inhibits growth of the parasite (, , ). Autophage proteins (ATG) are required for GKS and GBP recruitment although the mechanism is uncertain (). (B) NO pathway in mouse mesenchymal stromal cells (mMSCs). IFN-γ, tumor necrosis factor α (TNFα), and interleukin 1β (IL1β) could induce inducible nitric oxide synthase (iNOS), but IFN-γ alone is not sufficient (). iNOS consumes l-arginine and produces nitric oxide (NO), which inhibits the growth of parasites. (C) IDO pathway and an unknown pathway in human foreskin fibroblast cells (HEFs). IFN-γ up-regulates indoleamine 2,3-dioxygenase 1 (IDO), which results in depletion of l-tryptophan (Trp) and thus causes nutrition restriction of the parasites (). Alternatively, an unknown pathway stimulates host cell death in response to the early egress of parasite (, ). (D) GBP pathway and IDO pathway in human mesenchymal stromal cells (hMSCs). The GBP pathway in hMSCs is functional in a similar manner to that in MEF cells, but GKS proteins were not identified in humans. An unknown factor (?) is yet to be revealed that may replace the GKS pathway. Alternatively, the IDO pathway may also be involved (), but this involvement was not observed in our study.
Paper: Guanylate-binding protein 1 (GBP1) contributes to the immunity of human mesenchymal stromal cells against Toxoplasma gondii. Aiping Qin, et al. Proc Natl Acad Sci U S A. 2017 Feb 7;114(6):1365-1370. PMC5307439, F7
Pathway figure: IFNG stimulates protection in nonlymphocytes against T
